Organism: Saccharomyces cerevisiae S288C
Source: Saccharomyces Genome Database (part 1 of 2)

Targets (552):
- SWC3 (YAL011W), Swc3p: chromatin immunoprecipitation-chip, cellular response to heat
- DEP1 (YAL013W), Rpd3L histone deacetylase complex subunit DEP1: microarray RNA expression level, cellular response to hydrogen peroxide
- TPD3 (YAL016W), protein phosphatase 2A structural subunit TPD3: chromatin immunoprecipitation-chip, cellular response to heat
- CCR4 (YAL021C), CCR4-NOT core exoribonuclease subunit CCR4: chromatin immunoprecipitation-chip, cellular response to heat
- LTE1 (YAL024C), mitotic regulator LTE1: chromatin immunoprecipitation-chip, cellular response to heat
- MAK16 (YAL025C), ribosome biosynthesis protein MAK16: chromatin immunoprecipitation-chip, cellular response to heat
- FUN12 (YAL035W), translation initiation factor eIF5B: chromatin immunoprecipitation-chip, cellular response to heat
- CDC24 (YAL041W), Rho family guanine nucleotide exchange factor CDC24: chromatin immunoprecipitation-chip, cellular response to heat
- ERV46 (YAL042W), retrograde cargo receptor ERV46: chromatin immunoprecipitation-chip, cellular response to heat
- PTA1 (YAL043C), RNA-processing protein PTA1: chromatin immunoprecipitation-chip, cellular response to heat
- BDH1 (YAL060W), (R,R)-butanediol dehydrogenase: chromatin immunoprecipitation-chip, cellular response to heat
- BDH2 (YAL061W), putative dehydrogenase BDH2: chromatin immunoprecipitation-chip, cellular response to heat
- GDH3 (YAL062W), glutamate dehydrogenase (NADP(+)) GDH3: chromatin immunoprecipitation-chip, cellular response to heat; microarray RNA expression level, cellular response to hydrogen peroxide
- YAR010C, gag protein: microarray RNA expression level, cellular response to hydrogen peroxide
- YAR035C-A, uncharacterized protein: chromatin immunoprecipitation-chip, cellular response to heat
- YAT1 (YAR035W), carnitine O-acetyltransferase YAT1: chromatin immunoprecipitation-chip, cellular response to heat
- YAR064W, uncharacterized protein: chromatin immunoprecipitation-chip, cellular response to heat
- YAR075W: chromatin immunoprecipitation-chip, cellular response to heat
- HAP3 (YBL021C), Hap3p: microarray RNA expression level, cellular response to hydrogen peroxide
- RPL19B (YBL027W), 60S ribosomal protein eL19 RPL19B: chromatin immunoprecipitation-chip, cellular response to heat
- HEK2 (YBL032W), Hek2p: chromatin immunoprecipitation-chip, cellular response to heat; chromatin immunoprecipitation-chip
- RIB1 (YBL033C), GTP cyclohydrolase II: chromatin immunoprecipitation-chip
- PIN4 (YBL051C), Pin4p: chromatin immunoprecipitation-chip, cellular response to heat
- PET112 (YBL080C), glutamyl-tRNA(Gln) amidotransferase subunit PET112: chromatin immunoprecipitation-chip, cellular response to heat
- ROX3 (YBL093C), Rox3p: microarray RNA expression level, cellular response to hydrogen peroxide
- YBL100W-C, uncharacterized protein: chromatin immunoprecipitation-chip, cellular response to heat
- PAU9 (YBL108C-A), seripauperin PAU9: chromatin immunoprecipitation-chip, cellular response to heat
- IPP1 (YBR011C), inorganic diphosphatase IPP1: chromatin immunoprecipitation-chip, cellular response to heat
- YBR012W-A, gag protein: microarray RNA expression level, cellular response to hydrogen peroxide
- YBR012W-B, gag-pol fusion protein: microarray RNA expression level, cellular response to hydrogen peroxide
- ETR1 (YBR026C), enoyl-: chromatin immunoprecipitation-chip, cellular response to heat
- CDS1 (YBR029C), phosphatidate cytidylyltransferase: chromatin immunoprecipitation-chip, cellular response to heat
- RPS11B (YBR048W), 40S ribosomal protein uS17 RPS11B: chromatin immunoprecipitation-chip, cellular response to heat
- TSC3 (YBR058C-A), Tsc3p: chromatin immunoprecipitation-chip, cellular response to heat
- NRG2 (YBR066C), Nrg2p: chromatin immunoprecipitation-chip, cellular response to heat
- BAP2 (YBR068C), branched-chain amino acid permease BAP2: chromatin immunoprecipitation-chip, cellular response to heat
- YBR085C-A, uncharacterized protein: chromatin immunoprecipitation-chip, cellular response to heat
- YBR090C, uncharacterized protein: chromatin immunoprecipitation-chip, cellular response to heat
- FES1 (YBR101C), Hsp70 nucleotide exchange factor FES1: microarray RNA expression level, cellular response to hydrogen peroxide
- VID24 (YBR105C), glucose-induced degradation complex subunit VID24: chromatin immunoprecipitation-chip, cellular response to heat
- IML3 (YBR107C), Iml3p: chromatin immunoprecipitation-chip, cellular response to heat
- RAD16 (YBR114W), DNA repair protein RAD16: chromatin immunoprecipitation-chip, cellular response to heat
- TPS1 (YBR126C), alpha,alpha-trehalose-phosphate synthase (UDP-forming) TPS1: chromatin immunoprecipitation-chip, cellular response to heat
- HSL7 (YBR133C), protein arginine N-methyltransferase: chromatin immunoprecipitation-chip, cellular response to heat
- CKS1 (YBR135W), cyclin-dependent protein kinase regulatory subunit CKS1: chromatin immunoprecipitation-chip, cellular response to heat
- SSE2 (YBR169C), adenyl-nucleotide exchange factor SSE2: microarray RNA expression level, cellular response to hydrogen peroxide
- RPS6B (YBR181C), 40S ribosomal protein eS6 RPS6B: chromatin immunoprecipitation-chip, cellular response to heat
- GDT1 (YBR187W), putative ribosome biosynthesis protein GDT1: chromatin immunoprecipitation-chip, cellular response to heat
- NTC20 (YBR188C), Ntc20p: chromatin immunoprecipitation-chip, cellular response to heat
- RPS9B (YBR189W), 40S ribosomal protein uS4 RPS9B: chromatin immunoprecipitation-chip, cellular response to heat
- YBR219C, uncharacterized protein: chromatin immunoprecipitation-chip, cellular response to heat
- PCS60 (YBR222C), Pcs60p: chromatin immunoprecipitation-chip, cellular response to heat
- OM14 (YBR230C), Om14p: chromatin immunoprecipitation-chip, cellular response to heat
- COQ21 (YBR230W-A), Coq21p: chromatin immunoprecipitation-chip, cellular response to heat
- GPX2 (YBR244W), glutathione peroxidase GPX2: microarray RNA expression level
- ISW1 (YBR245C), chromatin-remodeling ATPase ISW1: chromatin immunoprecipitation-chip, cellular response to heat
- UBX7 (YBR273C), Ubx7p: microarray RNA expression level, cellular response to hydrogen peroxide
- HIS4 (YCL030C), trifunctional histidinol dehydrogenase/phosphoribosyl-AMP cyclohydrolase/phosphoribosyl-ATP diphosphatase: chromatin immunoprecipitation-chip, cellular response to heat
- GLK1 (YCL040W), glucokinase: chromatin immunoprecipitation-chip, cellular response to heat
- CHA1 (YCL064C), L-serine/L-threonine ammonia-lyase CHA1: chromatin immunoprecipitation-chip, cellular response to heat
- CIT2 (YCR005C), citrate (Si)-synthase CIT2: chromatin immunoprecipitation-chip, cellular response to heat
- ADP1 (YCR011C), putative ATP-dependent permease ADP1: chromatin immunoprecipitation-chip, cellular response to heat
- PGK1 (YCR012W), phosphoglycerate kinase: chromatin immunoprecipitation-chip, cellular response to heat
- HSP30 (YCR021C), Hsp30p: microarray RNA expression level
- ELO2 (YCR034W), fatty acid elongase ELO2: microarray RNA expression level, cellular response to hydrogen peroxide
- PER1 (YCR044C), Per1p: chromatin immunoprecipitation-chip, cellular response to heat
- PWP2 (YCR057C), snoRNA-binding rRNA-processing protein PWP2: chromatin immunoprecipitation-chip, cellular response to heat
- ERS1 (YCR075C), cystinosin-like protein ERS1: chromatin immunoprecipitation-chip, cellular response to heat
- AHC2 (YCR082W), Ahc2p: chromatin immunoprecipitation-chip, cellular response to heat
- YCR108C, uncharacterized protein: chromatin immunoprecipitation-chip, cellular response to heat
- ATP16 (YDL004W), F1F0 ATP synthase subunit delta: chromatin immunoprecipitation-chip, cellular response to heat
- OSH2 (YDL019C), oxysterol-binding protein related protein OSH2: chromatin immunoprecipitation-chip, cellular response to heat
- RPN4 (YDL020C), stress-regulated transcription factor RPN4: chromatin immunoprecipitation-chip, cellular response to heat
- GPD1 (YDL022W), glycerol-3-phosphate dehydrogenase (NAD(+)) GPD1: chromatin immunoprecipitation-chip, cellular response to heat
- PRM7 (YDL038C), pheromone-regulated protein PRM7: chromatin immunoprecipitation-chip, cellular response to heat
- COX9 (YDL067C), cytochrome c oxidase subunit VIIa: chromatin immunoprecipitation-chip, cellular response to heat
- AHK1 (YDL073W), Ahk1p: chromatin immunoprecipitation-chip, cellular response to heat
- RPL13A (YDL082W), 60S ribosomal protein eL13 RPL13A: microarray RNA expression level, cellular response to hydrogen peroxide
- PHO2 (YDL106C), Pho2p: chromatin immunoprecipitation-chip, cellular response to heat
- SNA4 (YDL123W), Sna4p: chromatin immunoprecipitation-chip, cellular response to heat
- LYS21 (YDL131W), homocitrate synthase LYS21: chromatin immunoprecipitation-chip, cellular response to heat
- GLT1 (YDL171C), glutamate synthase (NADH): microarray RNA expression level, cellular response to hydrogen peroxide
- PAR32 (YDL173W), Par32p: chromatin immunoprecipitation-chip, cellular response to heat
- GDH2 (YDL215C), glutamate dehydrogenase (NAD(+)): chromatin immunoprecipitation-chip, cellular response to heat
- GYP7 (YDL234C), GTPase-activating protein GYP7: microarray RNA expression level
- GCV1 (YDR019C), glycine decarboxylase subunit T: microarray RNA expression level, cellular response to hydrogen peroxide
- RPS11A (YDR025W), 40S ribosomal protein uS17 RPS11A: microarray RNA expression level, cellular response to hydrogen peroxide
- TPI1 (YDR050C), triose-phosphate isomerase TPI1: chromatin immunoprecipitation-chip, cellular response to heat
- TRM1 (YDR120C), tRNA (guanine26-N2)-dimethyltransferase: chromatin immunoprecipitation-chip, cellular response to heat
- CDC37 (YDR168W), Hsp90 co-chaperone CDC37: chromatin immunoprecipitation-chip, cellular response to heat
- ARG82 (YDR173C), inositol polyphosphate multikinase: chromatin immunoprecipitation-chip, cellular response to heat
- HMO1 (YDR174W), Hmo1p: chromatin immunoprecipitation-chip, cellular response to heat
- SND1 (YDR186C), Snd1p: chromatin immunoprecipitation-chip, cellular response to heat
- CCT6 (YDR188W), chaperonin-containing T-complex subunit CCT6: chromatin immunoprecipitation-chip, cellular response to heat
- UME6 (YDR207C), DNA-binding transcriptional regulator UME6: chromatin immunoprecipitation-chip, cellular response to heat
- CPP2 (YDR210W), cysteine-rich palmitoylated domain-containing protein CPP2: chromatin immunoprecipitation-chip, cellular response to heat
- IVY1 (YDR229W), Ivy1p: microarray RNA expression level, cellular response to hydrogen peroxide
- RTN1 (YDR233C), Rtn1p: chromatin immunoprecipitation-chip, cellular response to heat
- DPL1 (YDR294C), sphinganine-1-phosphate aldolase DPL1: microarray RNA expression level, cellular response to hydrogen peroxide
- GIC2 (YDR309C), Gic2p: chromatin immunoprecipitation-chip, cellular response to heat
- UBX5 (YDR330W), DNA protein crosslink repair co-factor UBX5: chromatin immunoprecipitation-chip, cellular response to heat
- PHO92 (YDR374C), mRNA-binding phosphate metabolism regulator: chromatin immunoprecipitation-chip, cellular response to heat
- ATO3 (YDR384C), putative ammonium permease ATO3: chromatin immunoprecipitation-chip, cellular response to heat
- EFT2 (YDR385W), elongation factor 2: chromatin immunoprecipitation-chip, cellular response to heat
- CIN10 (YDR387C), Cin10p: chromatin immunoprecipitation-chip, cellular response to heat
- UBA2 (YDR390C), E1 ubiquitin-activating protein UBA2: chromatin immunoprecipitation-chip, cellular response to heat
- ADE8 (YDR408C), phosphoribosylglycinamide formyltransferase: microarray RNA expression level, cellular response to hydrogen peroxide
- RPS17B (YDR447C), 40S ribosomal protein eS17 RPS17B: chromatin immunoprecipitation-chip, cellular response to heat
- UTP6 (YDR449C), snoRNA-binding rRNA-processing protein UTP6: chromatin immunoprecipitation-chip, cellular response to heat
- YHP1 (YDR451C), Yhp1p: chromatin immunoprecipitation-chip, cellular response to heat
- PPN1 (YDR452W), endopolyphosphatase: chromatin immunoprecipitation-chip, cellular response to heat
- PKH3 (YDR466W), protein kinase PKH3: chromatin immunoprecipitation-chip, cellular response to heat
- YDR476C, uncharacterized protein: chromatin immunoprecipitation-chip, cellular response to heat
- CWC21 (YDR482C), U2-type spliceosomal complex subunit CWC21: chromatin immunoprecipitation-chip, cellular response to heat
- ITR1 (YDR497C), myo-inositol transporter ITR1: microarray RNA expression level, cellular response to hydrogen peroxide
- GIN4 (YDR507C), protein kinase GIN4: chromatin immunoprecipitation-chip, cellular response to heat
- GNP1 (YDR508C), glutamine permease GNP1: chromatin immunoprecipitation-chip, cellular response to heat
- SMT3 (YDR510W), SUMO family protein SMT3: chromatin immunoprecipitation-chip, cellular response to heat
- YEL008W, uncharacterized protein: microarray RNA expression level, cellular response to hydrogen peroxide
- PMP2 (YEL017C-A), proteolipid ATPase: chromatin immunoprecipitation-chip, cellular response to heat
- GTT3 (YEL017W), Gtt3p: chromatin immunoprecipitation-chip, cellular response to heat
- UTR2 (YEL040W), chitin transglycosylase UTR2: microarray RNA expression level, cellular response to hydrogen peroxide
- IES6 (YEL044W), Ies6p: chromatin immunoprecipitation-chip, cellular response to heat
- VMA8 (YEL051W), H(+)-transporting V1 sector ATPase subunit D: chromatin immunoprecipitation-chip, cellular response to heat
- RPL12A (YEL054C), 60S ribosomal protein uL11 RPL12A: chromatin immunoprecipitation-chip, cellular response to heat
- RMD6 (YEL072W), Rmd6p: chromatin immunoprecipitation-chip, cellular response to heat
- FMP52 (YER004W), Fmp52p: chromatin immunoprecipitation-chip, cellular response to heat
- NUG1 (YER006W), RNA-binding GTPase NUG1: chromatin immunoprecipitation-chip, cellular response to heat
- TIR1 (YER011W), GPI-anchored mannoprotein: chromatin immunoprecipitation-chip, cellular response to heat
- GPA2 (YER020W), guanine nucleotide-binding protein subunit alpha: chromatin immunoprecipitation-chip, cellular response to heat
- GCD11 (YER025W), translation initiation factor eIF2 subunit gamma: chromatin immunoprecipitation-chip, cellular response to heat
- MXR1 (YER042W), peptide-methionine-S-sulfoxide reductase: chromatin immunoprecipitation-chip, cellular response to heat
- ARG5,6 (YER069W), bifunctional acetylglutamate kinase/N-acetyl-gamma-glutamyl-phosphate reductase: microarray RNA expression level, cellular response to hydrogen peroxide
- RNR1 (YER070W), ribonucleotide-diphosphate reductase subunit RNR1: microarray RNA expression level, cellular response to hydrogen peroxide
- RPS24A (YER074W), 40S ribosomal protein eS24 RPS24A: chromatin immunoprecipitation-chip, cellular response to heat
- MET6 (YER091C), 5-methyltetrahydropteroyltriglutamate-homocysteine S-methyltransferase: chromatin immunoprecipitation-chip, cellular response to heat
- IES5 (YER092W), Ies5p: chromatin immunoprecipitation-chip, cellular response to heat
- RAD51 (YER095W), recombinase RAD51: chromatin immunoprecipitation-chip, cellular response to heat
- UBC6 (YER100W), E2 ubiquitin-conjugating protein UBC6: microarray RNA expression level, cellular response to hydrogen peroxide
- RTT105 (YER104W), Rtt105p: chromatin immunoprecipitation-chip, cellular response to heat
- FLO8 (YER109C), pseudo: chromatin immunoprecipitation-chip, cellular response to heat
- RPL23B (YER117W), 60S ribosomal protein uL14 RPL23B: chromatin immunoprecipitation-chip, cellular response to heat
- SCS2 (YER120W), phosphatidylinositol-binding protein SCS2: chromatin immunoprecipitation-chip, cellular response to heat
- NSA2 (YER126C), rRNA-processing protein NSA2: chromatin immunoprecipitation-chip, cellular response to heat
- RPS26B (YER131W), 40S ribosomal protein eS26 RPS26B: microarray RNA expression level, cellular response to hydrogen peroxide
- YER137C, uncharacterized protein: chromatin immunoprecipitation-chip, cellular response to heat
- YER138C, gag-pol fusion protein: microarray RNA expression level, cellular response to hydrogen peroxide
- UBP5 (YER144C), putative ubiquitin-specific protease UBP5: chromatin immunoprecipitation-chip, cellular response to heat
- FTR1 (YER145C), high-affinity iron permease FTR1: chromatin immunoprecipitation-chip, cellular response to heat
- YER152C, 2-aminoadipate transaminase: chromatin immunoprecipitation-chip, cellular response to heat
- PET122 (YER153C), Pet122p: chromatin immunoprecipitation-chip, cellular response to heat
- OXA1 (YER154W), membrane insertase OXA1: chromatin immunoprecipitation-chip, cellular response to heat
- MYG1 (YER156C), Myg1p: microarray RNA expression level, cellular response to hydrogen peroxide
- RAD4 (YER162C), Rad4p: microarray RNA expression level, cellular response to hydrogen peroxide
- YER188C-A, uncharacterized protein: chromatin immunoprecipitation-chip, cellular response to heat
- AUA1 (YFL010W-A), Aua1p: chromatin immunoprecipitation-chip, cellular response to heat
- IES1 (YFL013C), Ies1p: microarray RNA expression level, cellular response to hydrogen peroxide
- GAT1 (YFL021W), Gat1p: chromatin immunoprecipitation-chip, cellular response to heat
- STE2 (YFL026W), alpha-factor pheromone receptor STE2: chromatin immunoprecipitation-chip, cellular response to heat
- GYP8 (YFL027C), GTPase-activating protein GYP8: chromatin immunoprecipitation-chip, cellular response to heat
- RGD2 (YFL047W), GTPase-activating protein RGD2: chromatin immunoprecipitation-chip, cellular response to heat
- AAD16 (YFL057C), pseudo: chromatin immunoprecipitation-chip, cellular response to heat
- RPN11 (YFR004W), proteasome regulatory particle lid subunit RPN11: microarray RNA expression level, cellular response to hydrogen peroxide
- YFR012W-A, uncharacterized protein: chromatin immunoprecipitation-chip, cellular response to heat
- GSY1 (YFR015C), glycogen (starch) synthase GSY1: microarray RNA expression level, cellular response to hydrogen peroxide
- IGD1 (YFR017C), Igd1p: chromatin immunoprecipitation-chip, cellular response to heat
- HIS2 (YFR025C), histidinol-phosphatase: chromatin immunoprecipitation-chip, cellular response to heat
- RPL29 (YFR032C-A), 60S ribosomal protein eL29 RPL29: chromatin immunoprecipitation-chip, cellular response to heat
- QCR6 (YFR033C), ubiquinol--cytochrome-c reductase subunit 6: chromatin immunoprecipitation-chip, cellular response to heat
- SAP155 (YFR040W), Sap155p: microarray RNA expression level, cellular response to hydrogen peroxide
- CNN1 (YFR046C), centromere-binding protein CNN1: chromatin immunoprecipitation-chip, cellular response to heat
- HXK1 (YFR053C), hexokinase 1: chromatin immunoprecipitation-chip, cellular response to heat
- IRC7 (YFR055W), cysteine-S-conjugate beta-lyase IRC7: microarray RNA expression level, cellular response to hydrogen peroxide
- YFR057W, uncharacterized protein: chromatin immunoprecipitation-chip, cellular response to heat
- ALK1 (YGL021W), protein kinase ALK1: chromatin immunoprecipitation-chip, cellular response to heat
- DST1 (YGL043W), transcription elongation factor DST1: chromatin immunoprecipitation-chip, cellular response to heat
- YGL052W: microarray RNA expression level, cellular response to hydrogen peroxide
- RAD6 (YGL058W), E2 ubiquitin-conjugating protein RAD6: chromatin immunoprecipitation-chip, cellular response to heat
- PYC1 (YGL062W), pyruvate carboxylase 1: chromatin immunoprecipitation-chip, cellular response to heat
- MPS2 (YGL075C), Mps2p: chromatin immunoprecipitation-chip, cellular response to heat
- HNM1 (YGL077C), Hnm1p: microarray RNA expression level, cellular response to hydrogen peroxide
- SCY1 (YGL083W), Scy1p: chromatin immunoprecipitation-chip, cellular response to heat
- MET13 (YGL125W), methylenetetrahydrofolate reductase (NAD(P)H) MET13: chromatin immunoprecipitation-chip, cellular response to heat
- HUL5 (YGL141W), ubiquitin-ubiquitin ligase HUL5: microarray RNA expression level, cellular response to hydrogen peroxide
- RPL9A (YGL147C), 60S ribosomal protein uL6 RPL9A: microarray RNA expression level, cellular response to hydrogen peroxide
- DSD1 (YGL196W), D-serine ammonia-lyase DSD1: chromatin immunoprecipitation-chip, cellular response to heat
- BOL2 (YGL220W), Bol2p: chromatin immunoprecipitation-chip, cellular response to heat
- VID30 (YGL227W), glucose-induced degradation complex subunit VID30: chromatin immunoprecipitation-chip, cellular response to heat
- ANK1 (YGL242C), ankyrin repeat-containing protein ANK1: microarray RNA expression level, cellular response to hydrogen peroxide
- YGL262W, uncharacterized protein: chromatin immunoprecipitation-chip, cellular response to heat
- ECT1 (YGR007W), ethanolamine-phosphate cytidylyltransferase: chromatin immunoprecipitation-chip, cellular response to heat
- MUP1 (YGR055W), Mup1p: chromatin immunoprecipitation-chip, cellular response to heat
- SLX9 (YGR081C), Slx9p: chromatin immunoprecipitation-chip, cellular response to heat
- DRN1 (YGR093W), Drn1p: chromatin immunoprecipitation-chip, cellular response to heat
- GTF1 (YGR102C), glutamyl-tRNA(Gln) amidotransferase subunit F: chromatin immunoprecipitation-chip, cellular response to heat
- CLB1 (YGR108W), B-type cyclin CLB1: microarray RNA expression level, cellular response to hydrogen peroxide
- ASN2 (YGR124W), asparagine synthase (glutamine-hydrolyzing) 2: chromatin immunoprecipitation-chip, cellular response to heat
- YGR130C, uncharacterized protein: microarray RNA expression level, cellular response to hydrogen peroxide
- BTN2 (YGR142W), Btn2p: chromatin immunoprecipitation-chip, cellular response to heat
- CBP4 (YGR174C), Cbp4p: microarray RNA expression level, cellular response to hydrogen peroxide
- YPP1 (YGR198W), Ypp1p: chromatin immunoprecipitation-chip, cellular response to heat
- TRX2 (YGR209C), thioredoxin TRX2: chromatin immunoprecipitation-chip; microarray RNA expression level
- RPS0A (YGR214W), 40S ribosomal protein uS2 RPS0A: chromatin immunoprecipitation-chip, cellular response to heat
- PHO81 (YGR233C), Pho81p: chromatin immunoprecipitation-chip
- YHB1 (YGR234W), flavohemoglobin: chromatin immunoprecipitation-chip, cellular response to heat; chromatin immunoprecipitation-chip
- KEL2 (YGR238C), Kel2p: chromatin immunoprecipitation-chip, cellular response to heat
- GCN5 (YGR252W), histone acetyltransferase GCN5: chromatin immunoprecipitation-chip, cellular response to heat
- RNH70 (YGR276C), Rnh70p: microarray RNA expression level, cellular response to hydrogen peroxide
- MAL11 (YGR289C), alpha-glucoside permease: microarray RNA expression level, cellular response to hydrogen peroxide
- LAG1 (YHL003C), sphingosine N-acyltransferase LAG1: chromatin immunoprecipitation-chip, cellular response to heat
- YHL015W-A, uncharacterized protein: chromatin immunoprecipitation-chip, cellular response to heat
- WSC4 (YHL028W), Wsc4p: chromatin immunoprecipitation-chip, cellular response to heat
- OCA5 (YHL029C), Oca5p: chromatin immunoprecipitation-chip, cellular response to heat
- VMR1 (YHL035C), putative ATP-binding cassette multidrug transporter VMR1: microarray RNA expression level, cellular response to hydrogen peroxide
- CBP2 (YHL038C), Cbp2p: chromatin immunoprecipitation-chip, cellular response to heat
- YHR007C-A, uncharacterized protein: chromatin immunoprecipitation-chip, cellular response to heat
- SOD2 (YHR008C), superoxide dismutase SOD2: chromatin immunoprecipitation-chip, cellular response to heat
- VMA10 (YHR039C-A), H(+)-transporting V1 sector ATPase subunit G: chromatin immunoprecipitation-chip, cellular response to heat
- BCD1 (YHR040W), Bcd1p: chromatin immunoprecipitation-chip, cellular response to heat
- SRB2 (YHR041C), Srb2p: chromatin immunoprecipitation-chip, cellular response to heat
- NCP1 (YHR042W), NADPH--hemoprotein reductase: chromatin immunoprecipitation-chip, cellular response to heat
- CPR2 (YHR057C), peptidylprolyl isomerase CPR2: chromatin immunoprecipitation-chip, cellular response to heat
- HXT4 (YHR092C), hexose transporter HXT4: microarray RNA expression level, cellular response to hydrogen peroxide
- BIG1 (YHR101C), Big1p: chromatin immunoprecipitation-chip, cellular response to heat
- DMA1 (YHR115C), ubiquitin-conjugating protein DMA1: chromatin immunoprecipitation-chip, cellular response to heat
- COX23 (YHR116W), Cox23p: chromatin immunoprecipitation-chip, cellular response to heat
- YHR131C, uncharacterized protein: chromatin immunoprecipitation-chip, cellular response to heat
- CHS7 (YHR142W), Chs7p: chromatin immunoprecipitation-chip, cellular response to heat
- OYE2 (YHR179W), NADPH dehydrogenase: chromatin immunoprecipitation-chip, cellular response to heat
- GPI16 (YHR188C), GPI-anchor transamidase subunit GPI16: chromatin immunoprecipitation-chip, cellular response to heat
- SMN1 (YHR202W), Smn1p: chromatin immunoprecipitation-chip, cellular response to heat
- RPS4B (YHR203C), 40S ribosomal protein eS4 RPS4B: chromatin immunoprecipitation-chip, cellular response to heat
- YHR213W-B, uncharacterized protein: chromatin immunoprecipitation-chip, cellular response to heat
- YHR214C-B, gag-pol fusion protein: microarray RNA expression level, cellular response to hydrogen peroxide
- IMD2 (YHR216W), IMP dehydrogenase IMD2: microarray RNA expression level, cellular response to hydrogen peroxide
- EPS1 (YIL005W), protein disulfide isomerase EPS1: chromatin immunoprecipitation-chip, cellular response to heat
- PDR11 (YIL013C), ATP-binding cassette multidrug transporter PDR11: chromatin immunoprecipitation-chip, cellular response to heat
- BAR1 (YIL015W), aspartyl protease BAR1: chromatin immunoprecipitation-chip, cellular response to heat
- VID28 (YIL017C), glucose-induced degradation complex subunit VID28: chromatin immunoprecipitation-chip, cellular response to heat
- ATG45 (YIL024C), Atg45p: chromatin immunoprecipitation-chip, cellular response to heat
- CST6 (YIL036W), Cst6p: chromatin immunoprecipitation-chip, cellular response to heat
- PKP1 (YIL042C), protein kinase PKP1: chromatin immunoprecipitation-chip, cellular response to heat
- AGE2 (YIL044C), GTPase-activating protein AGE2: chromatin immunoprecipitation-chip, cellular response to heat
- MET30 (YIL046W), ubiquitin-binding SDF ubiquitin ligase complex subunit MET30: chromatin immunoprecipitation-chip, cellular response to heat
- YIL046W-A, uncharacterized protein: chromatin immunoprecipitation-chip, cellular response to heat
- SYG1 (YIL047C), Syg1p: chromatin immunoprecipitation-chip, cellular response to heat
- MMF1 (YIL051C), isoleucine biosynthesis protein MMF1: chromatin immunoprecipitation-chip, cellular response to heat
- EFM4 (YIL064W), Efm4p: chromatin immunoprecipitation-chip, cellular response to heat
- ICE2 (YIL090W), Ice2p: chromatin immunoprecipitation-chip, cellular response to heat
- SGA1 (YIL099W), glucan 1,4-alpha-glucosidase: chromatin immunoprecipitation-chip, cellular response to heat
- RPI1 (YIL119C), Rpi1p: microarray RNA expression level, cellular response to hydrogen peroxide
- SIM1 (YIL123W), putative glucosidase SIM1: chromatin immunoprecipitation-chip, cellular response to heat; microarray RNA expression level, cellular response to hydrogen peroxide
- STH1 (YIL126W), RSC chromatin remodeling complex ATPase subunit STH1: chromatin immunoprecipitation-chip, cellular response to heat
- RRT14 (YIL127C), Rrt14p: chromatin immunoprecipitation-chip, cellular response to heat
- RPL16A (YIL133C), 60S ribosomal protein uL13 RPL16A: chromatin immunoprecipitation-chip, cellular response to heat
- VHS2 (YIL135C), Vhs2p: chromatin immunoprecipitation-chip, cellular response to heat
- OM45 (YIL136W), Om45p: chromatin immunoprecipitation-chip, cellular response to heat
- GUT2 (YIL155C), glycerol-3-phosphate dehydrogenase: chromatin immunoprecipitation-chip, cellular response to heat
- UBP7 (YIL156W), ubiquitin-specific protease UBP7: chromatin immunoprecipitation-chip, cellular response to heat
- COA1 (YIL157C), Coa1p: chromatin immunoprecipitation-chip, cellular response to heat
- MPH1 (YIR002C), 3'-5' DNA helicase: chromatin immunoprecipitation-chip, cellular response to heat; microarray RNA expression level, cellular response to hydrogen peroxide
- AIM21 (YIR003W), Aim21p: chromatin immunoprecipitation-chip, cellular response to heat
- STS1 (YIR011C), Sts1p: chromatin immunoprecipitation-chip, cellular response to heat
- YIR016W, uncharacterized protein: chromatin immunoprecipitation-chip, cellular response to heat
- MET28 (YIR017C), Met28p: chromatin immunoprecipitation-chip, cellular response to heat
- MRS1 (YIR021W), Mrs1p: microarray RNA expression level, cellular response to hydrogen peroxide
- CTK2 (YJL006C), Ctk2p: chromatin immunoprecipitation-chip, cellular response to heat
- CCT8 (YJL008C), chaperonin-containing T-complex subunit CCT8: chromatin immunoprecipitation-chip, cellular response to heat
- BBC1 (YJL020C), Bbc1p: chromatin immunoprecipitation-chip, cellular response to heat
- MHP1 (YJL042W), Mhp1p: chromatin immunoprecipitation-chip, cellular response to heat
- TIM54 (YJL054W), Tim22-complex subunit TIM54: chromatin immunoprecipitation-chip, cellular response to heat
- BIT61 (YJL058C), Bit61p: chromatin immunoprecipitation-chip, cellular response to heat
- MRPL8 (YJL063C), mitochondrial 54S ribosomal protein bL17m MRPL8: chromatin immunoprecipitation-chip, cellular response to heat

Regulator: YAP1
Regulator gene: YML007W, DNA-binding transcription factor YAP1
